ZKSCAN4 (zinc finger with KRAB and SCAN domains 4)
Signalling relations curated in SPIKE. Organism: Homo sapiens.

Upstream: ATM regulates (effect not stated) ZKSCAN4 by phosphorylation [Matsuoka 2007, PMID 17525332]